# Holin IV Superfamily (Transporter Classification Database)

Reddy, B.L. and M.H. Saier, Jr. (2013). Topological and phylogenetic analyses of bacterial holin families and superfamilies. Biochim. Biophys. Acta. 1828: 2654-2671.
1.E.10 - The Bacillus subtilis φ29 Holin (φ29 Holin) Family
1.E.16 - The Cph1 Holin (Cph1 Holin) Family
1.E.19 - The Clostridium difficile TcdE Holin (TcdE Holin) Family
1.E.40 - The Mycobacterial 4 TMS Phage Holin (MP4 Holin) Family
1.E.43 - The Putative Transglycosylase-associated Holin (T-A Hol) Family
1.E.72 - The Archaeal/Bacterial 4 TMS Putative Holin (AB4Holin) Family